Synoviocyte innate immune responses: TANK-binding kinase-1 as a potential therapeutic target in rheumatoid arthritis
Synoviocyte innate immune responses: TANK-binding kinase-1 as a potential therapeutic target in rheumatoid arthritis. Deepa Hammaker, et al. Rheumatology (Oxford). 2012 Apr;51(4):610-618. PMC3306173, F6

Activation of the TLR3 pathway. Endosomal poly(I:C)-bound TLR3 activates Toll/IL1R-domain containing adapter-inducing interferon beta, a TLR adaptor molecule as well as members of the TRAF family, leading to the activation of the TBK1–IKKε complex. This complex phosphorylates IRF3 and IRF7, transcription factors that regulate IFN response genes such as IFN-β and IP-10. ISRE: interferon-stimulated response elements.

Automatic matches of the figure's words to Homo sapiens gene names (unchecked): TLR3, TBK1, IRF7, IRF3
